Regulon: Rv2989 regulon
Organism: Mycobacterium tuberculosis H37Rv
Source: Abasy Atlas
Regulator gene: transcriptional regulator

Activated targets (1):
- Rv1356c, hypothetical protein: weak evidence

Repressed targets (1):
- lpdA, NAD(P)H quinone reductase LpdA: weak evidence

Targets with no stated sign (69):
- Rv2779c, Lrp/AsnC family transcriptional regulator: weak evidence
- fadE5, acyl-CoA dehydrogenase FadE5: weak evidence
- Rv0012, membrane protein: weak evidence
- mazF3, mRNA interferase MazF3: weak evidence
- ald, L-alanine dehydrogenase: weak evidence
- Rv2370c, hypothetical protein: weak evidence
- Rv0356c, hypothetical protein: weak evidence
- Rv0042c, transcriptional regulator: weak evidence
- pcaA, cyclopropane mycolic acid synthase: weak evidence
- PPE8, PPE family protein PPE8: weak evidence
- Rv0653c, transcriptional regulator: weak evidence
- Rv3534c, 4-hydroxy-2-oxovalerate aldolase: weak evidence
- Rv3304, hypothetical protein: weak evidence
- Rv0839, hypothetical protein: weak evidence
- scpA, segregation and condensation protein ScpA: weak evidence
- Rv2989, transcriptional regulator: weak evidence
- mazE3, antitoxin MazE3: weak evidence
- Rv1986, amino-acid transporter: weak evidence
- pyrD, dihydroorotate dehydrogenase: weak evidence
- gmhA, phosphoheptose isomerase: weak evidence
- Rv2132, hypothetical protein: weak evidence
- Rv0654, carotenoid cleavage oxygenase: weak evidence
- vapB13, antitoxin VapB13: weak evidence
- Rv1947, hypothetical protein: weak evidence
- PE22, PE family protein PE22: weak evidence
- Rv2699c, hypothetical protein: weak evidence
- lsr2, iron-regulated H-NS-like protein: weak evidence
- Rv1116, hypothetical protein: weak evidence
- pckG, phosphoenolpyruvate carboxykinase: weak evidence
- Rv1374c, hypothetical protein: weak evidence
- lipY, triacylglycerol lipase Lip: weak evidence
- clpB, chaperone protein ClpB: weak evidence
- Rv2468c, hypothetical protein: weak evidence
- katG, catalase-peroxidase: weak evidence
- Rv0385, monooxygenase: weak evidence
- Rv0744c, transcriptional regulator: weak evidence
- Rv0488, amino-acid transporter: weak evidence
- umaA, mycolic acid synthase UmaA: weak evidence
- Rv3395c, hypothetical protein: weak evidence
- leuC, 3-isopropylmalate dehydratase large subunit: weak evidence
- esxG, ESAT-6 like protein EsxG: weak evidence
- Rv2451, proline/serine-rich protein: weak evidence
- whiB1, transcriptional regulator WhiB1: weak evidence
- crgA, cell division protein CrgA: weak evidence
- Rv0961, integral membrane protein: weak evidence
- Rv1995, hypothetical protein: weak evidence
- vapB49, antitoxin VapB45: weak evidence
- lppG, lipoprotein: weak evidence
- Rv3719, hypothetical protein: weak evidence
- vapC49, ribonuclease VapC45: weak evidence
- Rv3548c, short-chain type dehydrogenase/reductase: weak evidence
- PE_PGRS41, acid and phagosome regulated protein AprC: weak evidence
- parB, chromosome partitioning protein ParB: weak evidence
- adoK, adenosine kinase: weak evidence
- wag31, cell wall synthesis protein Wag31: weak evidence
- Rv2336, hypothetical protein: weak evidence
- glmS, glucosamine--fructose-6-phosphate aminotransferase: weak evidence
- Rv3395A, membrane protein: weak evidence
- lysX, bifunctional lysine--tRNA ligase/phosphatidylglycerol lysyltransferase: weak evidence
- PPE5, PPE family protein PPE5: weak evidence
- ligC, DNA ligase C: weak evidence
- recF, DNA replication/repair protein RecF: weak evidence
- Rv3179, hypothetical protein: weak evidence
- phoP, two component system response transcriptional positive regulator PhoP: weak evidence
- Rv1104: weak evidence
- stp, multidrug resistance protein: weak evidence
- dnaK, chaperone protein DnaK: weak evidence
- Rv3718c, hypothetical protein: weak evidence
- Rv1708, initiation inhibitor protein: weak evidence
